SynGO synapse annotation of Rab14
GO-CAM causal activity model. Organism: Rattus norvegicus.
Rationale: RAB14 was detected on highly purified synaptic vesicles using mass spectrometric and immunoblot analyses. GFP-RAB14 colocalises with synaptophysin puncta in transiently transfected cultured hippocampal neurons.. Experimental description: Legend to Figure 2 "Enrichment profiles of Rab GTPases on purified SVs isolated from rat brain homogenates, determined by quantitative immunoblotting." 20/2/2017 Pim: Species of Rab14 OE construct used in Fig.3 is not stated in the M&M. Table 1 and Fig.2 are sufficient to claim the selected term, however, and species is set to Rat.

Annotated activities:
1. activity of Rab14 [cell fractionation, cell-based assay, immunodetection assay, mass spectrometry, over expression analysis, qualitative western immunoblotting, wide-field fluorescence microscopy: PMID 20926670]
   occurs in: synaptic vesicle membrane (part of cerebral hemisphere) [PMID 20926670]
2. activity of Rab14 [cell fractionation, cell-based assay, immunodetection assay, mass spectrometry, over expression analysis, qualitative western immunoblotting, wide-field fluorescence microscopy: PMID 20926670]
   occurs in: synaptic vesicle membrane (part of hippocampal formation) [PMID 20926670]

Gene products: Rab14